NAD biosynthesis from 2-amino-3-carboxymuconate semialdehyde

Organism: Homo sapiens
Source: HumanCyc 17.1

Reactions in order:
1. aminocarboxymuconate semialdehyde => H2O + H+ + quinolinate (RXN-5721)
   no enzyme is linked to this step in the database
2. 5-phospho-α-D-ribose 1-diphosphate + 2 H+ + quinolinate => diphosphate + CO2 + β-nicotinate D-ribonucleotide (EC 2.4.2.19; QUINOPRIBOTRANS-RXN)
   enzyme: Nicotinate-nucleotide pyrophosphorylase [carboxylating], encoded by QPRT
3. H+ + β-nicotinate D-ribonucleotide + ATP => diphosphate + nicotinate adenine dinucleotide (EC 2.7.7.18; NICONUCADENYLYLTRAN-RXN)
   enzyme: Nicotinamide mononucleotide adenylyltransferase 1, encoded by NMNAT1
   enzyme: Nicotinamide mononucleotide adenylyltransferase 3, encoded by NMNAT3; evidence: computational
   enzyme: Nicotinamide mononucleotide adenylyltransferase 2, encoded by NMNAT2
4. nicotinate adenine dinucleotide + H2O + L-glutamine + ATP => diphosphate + H+ + AMP + L-glutamate + NAD+ (EC 6.3.5.1; NAD-SYNTH-GLN-RXN)
   enzyme: Glutamine-dependent NAD(+) synthetase, encoded by NADSYN1

Genes (5): QPRT, NMNAT1, NMNAT3, NMNAT2, NADSYN1

Identifier: PWY-5653
Pathway class: NAD Biosynthesis
Evidence: computational, experimental

Summary:
This is the later portion of the pathway used for de novo biosynthesis of NAD, which starts with the amino acid L-tryptophan. For the full pathway and more information, please see NAD biosynthesis II (from tryptophan).
